Proliferation, dissemination and proteasome inhibitor resistance
PMC8231946

Automatic matches of the figure's words to Homo sapiens gene names (unchecked): CXCR4, CD38, 100187907, AREG
